Possible Homo sapiens genes, matched automatically to the figure's text: MCM6, E2F4, TFDP2, FBXL8, TP53, CDC16, FZR1, CDK1, CDK2, CCNE1, CCNA2, YWHAB, MDM2, EP300, RBL2, CREBBP, CDKN1A, ANAPC7, DOCK1, EIF2AK3, BHLHE41, EMG1, HSPA9, FBXW8, CAMK1, FBXW11, HSPD1, CRY2, TAF15, FBXL3, CSNK2A1, FBXL6, FBXL12, CRY1, DNAJC10, VDAC2, FANCI, HSP90AA1, XRCC5, POLR2K, CKS1B, WWP2, CD81, NFKBIA, USE1, SLC3A2, POP1, DNMT1, NBN, GTF2F1, UBE2T, DDB1, DAB2IP, GGA3, FBXL17, RAN, RASSF1, SMURF1, PPP2R2A, NUDT21, RAC1, HNRNPK, PRKCZ, NFKBIE, SNRPA, CTNNB1, POLR2A, SUFU, CASP3, GTF2E1, PIAS4, HSD17B4, SMN1, TOPBP1, PIAS1, SNRPB2, MAPKAPK3, AKT1, TOB1, HSPA1L, CTBP2, DDX5, NUP214, FBXL15, PAM

Caption: Evaluations on Substrates of FBXL Family E3s(A and B) Known (red edge) and predicted (gray edge) ESIs for FBXLs. The meaning of node colors and shapes is the same as in . For clarity, only the high-confidence substrates (with a predicted probability higher than 0.65 and ranked within top-20 for corresponding FBXL) were shown. (A) A large part of the predicted ESIs are mapped onto cell cycle pathway by pathway-based associations. (B) In addition to substrates on the cell cycle pathway, the FBXLs were also predicted to target on other substrates across different pathways.(C) Boxplot of the predicted results on candidate ESIs. The putative ESIs identified by PAC (orange box) were observed with significant higher probabilities than the remaining ones (green box). *p < 0.01 (Wilcoxon test, two sided, unpaired).See also and .
Paper: A Multidimensional Characterization of E3 Ubiquitin Ligase and Substrate Interaction Network. Di Chen, et al. iScience. 2019 Jun 28;16:177-191. PMC6557761, F5
Pathway figure: Evaluations on Substrates of FBXL Family E3s(A and B) Known (red edge) and predicted (gray edge) ESIs for FBXLs
